Relations of Homo sapiens B3GAT2 in Comparative Toxicogenomics Database, through Pathway Commons
This database curates links between chemicals and genes. Its gene-to-gene pairs are inferred by rule, often only because both genes are linked to the same chemical, so the cited papers may not show a direct effect.

B3GAT2 has its expression controlled by NOG [PMID 27188386].
B3GAT2 is affected by Arsenic [PMID 25304211]; CGP 52608 [PMID 28238834]; N-methyl-4-phenylpyridinium [PMID 24810058]; S-(1,2-dichlorovinyl)-L-cysteine [PMID 35811015]; acrylamide [PMID 30807115, 32763439]; aflatoxin B1 [PMID 27153756]; all-trans-retinoic acid [PMID 21934132]; benzo[a]pyrene [PMID 27901495]; benzo[e]pyrene [PMID 30157460]; cisplatin [PMID 27392435]; diazinon [PMID 22964155]; dorsomorphin [PMID 27188386]; lipopolysaccharide [PMID 35811015]; methapyrilene [PMID 30157460]; methotrexate [PMID 24449571]; phenylmercury acetate [PMID 26272509, 27188386]; sodium dodecyl sulfate [PMID 31734321]; trichostatin A [PMID 24935251]; valproic acid [PMID 24935251, 26272509, 27188386, 28001369].
B3GAT2 is in a complex with RORA.